MNXR151066: vitamin D 1,25-hydroxylase

Reaction: 5,6-trans-vitamin D3 (MNXM1364325) + 2 a reduced ferredoxin [iron-sulfur] cluster (MNXM169) + 2 H(+) (MNXM1) + O2 (MNXM735438) = calcidiol (MNXM1371241) + 2 an oxidized ferredoxin [iron-sulfur] cluster (MNXM178) + H2O (WATER)
Mass and charge balanced.
EC numbers: 1.14.15.22 (vitamin D 1,25-hydroxylase)

The same reaction in each source database:
- MetaCyc RXN-18214: vitamin D3 + 2 a reduced ferredoxin [iron-sulfur] cluster + dioxygen + 2 H+ => calcidiol + 2 an oxidized ferredoxin [iron-sulfur] cluster + H2O
